quercitrin 3-L-rhamnohydrolase
KEGG reaction R02436

[Equation]
Quercitrin + H2O <=> L-Rhamnose + Quercetin

[Compounds]
  H2O (C00001, H2O)
  Quercetin (C00389, C15H10O7)
  L-Rhamnose (C00507, C6H12O5)
  Quercitrin (C01750, C21H20O11)

[Substrate-product pairs]
  Quercetin / Quercitrin (RC00171)
  L-Rhamnose / Quercitrin (RC00714)

[Enzymes]
  alpha-L-rhamnosidase (EC 3.2.1.40)

[Cross-references]
  RHEA: 17468
